Regulation of hypoxia-inducible factor-1 (HIF-1) expression and function by multiple inputs
Hypoxia-inducible factors in T lymphocyte differentiation and function. A Review in the Theme: Cellular Responses to Hypoxia. Jin-Hui Tao, et al. Am J Physiol Cell Physiol. 2015 Nov 1;309(9):C580-C589. PMC4628938, F1

Regulation of hypoxia-inducible factor-1 (HIF-1) expression and function by multiple inputs. Across diverse cell types, HIF-1 is regulated at the protein level by oxygen-dependent mechanisms (panel 1). HIF subunits are readily transcribed. However, in the presence of oxygen, proline residues of the HIF-1α subunit are hydroxylated by prolyl hydroxylase domain (PHD) enzymes (which are inactive under hypoxic conditions). Modified HIF-1 molecules then interact with the von Hippel-Lindau (VHL)/E3 ligase complex, become polyubiquitinated, and are then degraded by the 26S proteasome. Additionally, hydroxylation of residue N803 can disrupt interaction with transcription cofactors. In immune cells, and particularly T cells, HIF-1 expression can be transcriptionally upregulated even in the presence of oxygen in response to stimuli triggering Toll-like receptor (TLR), T cell receptor (TCR), costimulation signaling pathways leading to mammalian target of rapamycin (mTOR) pathway activation (panel 2).
